Dgkd (MGI:MGI:2138334)
GO-CAM causal activity model. Organism: Mus musculus.

Annotated activities:
- Dgkd has ATP-dependent diacylglycerol kinase activity [sequence orthology: GO_REF:0000008]
- Dgkd acts causally upstream of or within diacylglycerol metabolic process [sequence orthology: GO_REF:0000008]
- Dgkd has protein heterodimerization activity [sequence orthology: GO_REF:0000008]
- Dgkd has protein homodimerization activity [sequence orthology: GO_REF:0000008]
Other statements:
- Dgkd (located in cytoplasmic vesicle) [sequence orthology: GO_REF:0000008]
- Dgkd (located in plasma membrane) [sequence orthology: GO_REF:0000008]